A compound

Properties
  Formula: C14H16O3
  Exact mass: 232.1099
  Mol weight: 232.27

The compound described above: Encecalin
KEGG compound C09005
Also called: 1-(7-Methoxy-2,2-dimethyl-2H-1-benzopyran-6-yl)ethanone

Cross-references
  CAS: 20628-09-5
  PubChem: 11197
  ChEBI: 4789
  KNApSAcK: C00002426
  J-GLOBAL: J21.215F
